Enzyme: Mapk1
Species: Rattus norvegicus
Database: iPTMnet
Note: the organism is that of the substrates

Substrates (phosphorylation sites) (4):
- Nefh (neurofilament heavy chain): S508 (SIGNOR); S516 (SIGNOR); S522 (SIGNOR); S528 (SIGNOR); S534 (SIGNOR); S540 (SIGNOR); S546 (SIGNOR); S552 (SIGNOR); S558 (SIGNOR); S564 (SIGNOR); S570 (SIGNOR); S576 (SIGNOR); S582 (SIGNOR); S600 (SIGNOR); S606 (SIGNOR); S612 (SIGNOR); S618 (SIGNOR); S624 (SIGNOR); S636 (SIGNOR); S642 (SIGNOR); S660 (SIGNOR); S678 (SIGNOR); S696 (SIGNOR); S702 (SIGNOR); S708 (SIGNOR); S714 (SIGNOR); S720 (SIGNOR); S732 (SIGNOR); S738 (SIGNOR); S744 (SIGNOR); S750 (SIGNOR); S756 (SIGNOR); S762 (SIGNOR); S768 (SIGNOR); S776 (SIGNOR); S782 (SIGNOR); S788 (SIGNOR); S802 (SIGNOR); S808 (SIGNOR); S816 (SIGNOR); S852 (SIGNOR); S860 (SIGNOR); T832 (SIGNOR); PMID 9592082
- Nr4a1 (nuclear receptor subfamily 4, group A, member 1): T142 (SIGNOR); PMID 11883936
- Pak1 (p21 (RAC1) activated kinase 1): T211 (SIGNOR); PMID 15542607
- Stmn2 (stathmin 2): S73 (RLIMS-P); PMID 16368189
